Pathway figure: Biosynthetic Cyclization Catalysts for the Assembly of Peptide and Polyketide Natural Products
Paper: Biosynthetic Cyclization Catalysts for the Assembly of Peptide and Polyketide Natural Products. Maria L. Adrover-Castellano, et al. ChemCatChem. ;13(9):2095-2116. PMC8320681, F6

Caption: a. Chemical structures of cryptophycin analogs, teixobactin, zearalenone and radicicol. b. In vitro biocatalytic platform using the terminal two monomodules (PikAIII and PikAIV) of the pikromycin pathway.
